MNXR199075: reaction in the MetaNetX namespace

Reaction: UDP (MNXM1102128) + Phenyllactylglucose (MNXM1556129) = UDP-alpha-D-glucose (MNXM1364019) + (R)-3-phenyllactate (MNXM726662)
Mass and charge balanced.
Compounds:
- UDP (MNXM1102128; chebi:58223), C9H11N2O12P2, charge -3, SMILES O=C1C=CN([C@@H]2O[C@H](COP(=O)([O-])OP(=O)([O-])[O-])[C@@H](O)[C@H]2O)C(=O)N1
- Phenyllactylglucose (MNXM1556129; keggC:C22430), C15H20O8, charge 0, SMILES O=C(O[C@H]1O[C@H](CO)[C@@H](O)[C@H](O)[C@H]1O)[C@H](O)CC1=CC=CC=C1
- UDP-alpha-D-glucose (MNXM1364019; chebi:58885), C15H22N2O17P2, charge -2, SMILES O=C1C=CN([C@@H]2O[C@H](COP(=O)([O-])OP(=O)([O-])O[C@H]3O[C@H](CO)[C@@H](O)[C@H](O)[C@H]3O)[C@@H](O)[C@H]2O)C(=O)N1
- (R)-3-phenyllactate (MNXM726662; chebi:11009), C9H9O3, charge -1, SMILES O=C([O-])[C@H](O)CC1=CC=CC=C1
EC numbers: 2.4.1.-

The same reaction in each source database:
- KEGG R12916: Phenyllactate + UDP-glucose <=> Phenyllactylglucose + UDP
